SMC2-DT (Homo sapiens): relations recorded in Comparative Toxicogenomics Database

SMC2-DT is affected by S-(1,2-dichlorovinyl)-L-cysteine [PMID 35811015]; lipopolysaccharide [PMID 35811015].